Olfr575 (MGI:MGI:3030409)
GO-CAM causal activity model. Organism: Mus musculus.

Annotated activities:
- Or51a6 acts causally upstream of or within G protein-coupled receptor signaling pathway [sequence alignment: PMID 14611657]
- Or51a6 acts causally upstream of or within sensory perception of smell [sequence alignment: PMID 14611657]
- Or51a6 has olfactory receptor activity [sequence alignment: PMID 14611657]
Other statements:
- Or51a6 (located in membrane) [sequence alignment: PMID 14611657]